BioModels BIOMD0000000914: Parra_Guillen2013 - Mathematical model approach to describe tumour response in mice after vaccine administration_model1

Organism: Mus musculus
Publication: PMID 23605806

Mathematical model approach to describe tumour response in mice after vaccine administration and its applicability to immune-stimulatory cytokine-based strategies.
Parra-Guillen ZP1, Berraondo P, Grenier E, Ribba B, Troconiz IF. Author information Abstract
Immunotherapy is a growing therapeutic strategy in oncology based on the stimulation of innate and adaptive immune systems to induce the death of tumour cells. In this paper, we have developed a population semi-mechanistic model able to characterize the mechanisms implied in tumour growth dynamic after the administration of CyaA-E7, a vaccine able to target antigen to dendritic cells, thus triggering a potent immune response. The mathematical model developed presented the following main components: (1) tumour progression in the animals without treatment was described with a linear model, (2) vaccine effects were modelled assuming that vaccine triggers a non-instantaneous immune response inducing cell death. Delayed response was described with a series of two transit compartments, (3) a resistance effect decreasing vaccine efficiency was also incorporated through a regulator compartment dependent upon tumour size, and (4) a mixture model at the level of the elimination of the induced signal vaccine (k 2) to model tumour relapse after treatment, observed in a small percentage of animals (15.6%). The proposed model structure was successfully applied to describe antitumor effect of IL-12, suggesting its applicability to different immune-stimulatory therapies. In addition, a simulation exercise to evaluate in silico the impact on tumour size of possible combination therapies has been shown. This type of mathematical approaches may be helpful to maximize the information obtained from experiments in mice, reducing the number of animals and the cost of developing new antitumor immunotherapies.

Compartments: compartment (size 1)

Species
- VAC: initial 1; NCIT:C923
- TRAN: initial 0
- SVAC: initial 0; NCIT:C43382; NCIT:C923
- Ts: initial 0.324; NCIT:C98275
- REG: initial 0; NCIT:C48806

Reactions
1. Removal of CyaA-E7 vaccine: VAC => (nothing)
   rate = compartment * Function_for_removal_of_CyaA_E7_vaccine(k1, VAC)
2. Triggering of intermediate transit compartment TRAN: (nothing) => TRAN
   modifier: VAC (raises the rate)
   rate = compartment * Function_for_triggering_of_intermediate_transit_compartment(k1, VAC)
3. Elimination of intermeidate transit compartment: TRAN => (nothing)
   rate = compartment * Function_for_elimination_of_intermediate_transit_compartment(k1, TRAN)
4. Increase in vaccine signal to reduce tumor size: (nothing) => SVAC
   modifier: TRAN (raises the rate)
   rate = compartment * Function_for_increase_in_vaccine_signal_to_reduce_tumor_size(k1, TRAN)
5. Reduction of vaccine signal: SVAC => (nothing)
   rate = compartment * Function_for_reduction_of_vaccine_signal(k2_pop2, SVAC)
6. Increase in tumor size: (nothing) => Ts
   rate = compartment * Function_for_increase_in_tumor_size(gamma)
   GO:0002355
7. Reduction of tumor size: Ts => (nothing)
   modifiers: REG (lowers the rate), SVAC (raises the rate)
   rate = compartment * Function_for_reduction_of_tumor_size(k3, REG_50, gamma, REG, Ts, SVAC)
   GO:0002347
8. REguilator compartment to decrease vaccine response: (nothing) => REG
   modifier: Ts (raises the rate)
   rate = compartment * Function_for_reglator_compartment_to_decrease_vaccine_response(k4, Ts)
9. Decrease in the regulator comparment: REG => (nothing)
   rate = compartment * Function_for_decrease_in_the_regulator_compartment(k4, REG)

Functions
- Function_for_removal_of_CyaA_E7_vaccine(k1, VAC) = k1 * VAC
- Function_for_triggering_of_intermediate_transit_compartment(k1, VAC) = k1 * VAC
- Function_for_increase_in_vaccine_signal_to_reduce_tumor_size(k1, TRAN) = k1 * TRAN
- Function_for_elimination_of_intermediate_transit_compartment(k1, TRAN) = k1 * TRAN
- Function_for_reduction_of_vaccine_signal(k2, SVAC) = k2 * SVAC
- Function_for_increase_in_tumor_size(gamma) = gamma
- Function_for_reglator_compartment_to_decrease_vaccine_response(k4, Ts) = k4 * Ts
- Function_for_reduction_of_tumor_size(k3, REG_50, gamma, REG, Ts, SVAC) = k3 * REG_50^gamma / (REG_50^gamma + REG^gamma) * Ts * SVAC
- Function_for_decrease_in_the_regulator_compartment(k4, REG) = k4 * REG

Parameters
lamda = 0.354; k1 = 0.0907; P = 0.844; k2_pop1 = 0; k3 = 1.08; k4 = 0.039; REG_50 = 3.18; gamma = 5.24; Residual_error (Residual error) = 0.206; k2_pop2 = 0.0907